MNXR122782: RXN-9366.c

Reaction: S-adenosyl-L-homocysteine (MNXM1102167) + menaquinol-13 (MNXM12232) + H(+) (MNXM1) = S-adenosyl-L-methionine (MNXM1363767) + 2-demethylmenaquinol-13 (MNXM8526)
Mass and charge balanced.
EC numbers: 2.1.1.163 (demethylmenaquinone methyltransferase)

The same reaction in each source database:
- MetaCyc RXN-9366: S-adenosyl-L-methionine + demethylmenaquinol-13 => menaquinol-13 + S-adenosyl-L-homocysteine + H+
- Rhea 44796: 2-demethylmenaquinol-13 + S-adenosyl-L-methionine = menaquinol-13 + S-adenosyl-L-homocysteine + H(+)
- ModelSEED rxn25522 (RXN-9366.c): S-Adenosyl-L-methionine + DMKH2-13 = S-Adenosyl-homocysteine + H+ + MKH2-13
